Protein: VAV3 (vav guanine nucleotide exchange factor 3)
Organism: Homo sapiens
Source: PhosphoSitePlus regulatory sites
Protein type: Actin-binding; Adaptor/scaffold; GEF; GEF, Rac/Rho; Motility/polarity/chemotaxis; Nuclear receptor co-regulator
UniProt: Q9UKW4

Modified sites with a known effect (3):
- Y160 phosphorylation: VEDEEDLyDCVYGED | function: activity, induced | note: VAV3 signaling activity | PMID 32561640
- Y164 phosphorylation: EDLYDCVyGEDEGGE | function: activity, induced | note: VAV3 signaling activity | PMID 32561640
- Y173 phosphorylation: EDEGGEVyEDLMKAE | function: activity, induced | note: VAV3 signaling activity | PMID 11917103; 32561640
